aqp8a.1 (ZFIN:ZDB-GENE-040912-106)
Organism: Danio rerio
Type: Gene Ontology causal activity model

Annotated activities:
- aqp8a.1 has urea transmembrane transporter activity [direct assay: PMID 20149227]
- aqp8a.1 has water transmembrane transporter activity [direct assay: PMID 20149227]